Organism: Caenorhabditis elegans

Components:
1. hsf-1 (Heat shock transcription factor hsf-1, UniProt G5EFT5)
2. ddl-1 (WASH complex subunit homolog 3, UniProt O01901)
3. ddl-2 (WASH complex subunit homolog 1, UniProt O18195)
4. hsb-1 (UniProt Q9U3B7)

Evidence: biological system reconstruction evidence based on inference from background scientific knowledge used in manual assertion (ECO:0005547); intact:EBI-5395698
References: PMID 22265419

Complex: DHIC complex
Complex Portal accession: CPX-4305
Also called: DDL-1-containing HSF-1 inhibitory complex; DHIC

Inhibitory complex which modulates longevity by sequestering the heat-shock transcription factor hsf-1 to negatively regulate its binding to DNA and transcriptional activity. Phosphorylation of ddl-1, possibly by the insulin/IGF-1-like signalling (IIS) pathway, promotes the dissociation of the complex and activates the hsf-1-induced transcription of stress response and longevity genes.

Properties: Hsb-1 is required for formation of the complex. Phosphorylation of ddl-1 at Thr-182 promotes dissociation of the complex.

Gene Ontology: WASH complex (GO:0071203); regulation of gene expression (GO:0010468)